Caption: T helper subsets and tumor immunity. Different T helper subsets are found in tumor microenvironments. The roles of these T cell subsets in tumor immunity may be highly context dependent. TH1 cells may mediate antitumor immunity through the interferon-γ(IFN-γ) signaling pathway. TH2 cells may suppress antitumor immunity by inhibiting the TH1 response and inducing alternative macrophages through IL-4 and IL-13. However, it is also possible that TH2 cells may promote tumor immunity through B cell activation. The work of Purwar et al. suggests that TH9 cells may mediate antitumor immunity via the direct killing of tumor cells and by mast cells. The polyfunctionality, stemness and longevity of TH17 cells may be associated with their antitumor immunity. The role of TH22 cells in tumor immunity is poorly understood, although they may be associated with poor outcome in patients with gastric cancer and have been linked to hepatocellular carcinoma progression. APC, antigen-presenting cell; NK, natural killer cell.
Paper: Nine lives for TH9s?. Weiping Zou, et al. Nat Med. 2012 Aug;18(8):1177-1178. PMC6352967, Figure 1
Pathway figure: T helper subsets and tumor immunity
